Pathway figure: Networks of peptide cotransmission in the clock circuits of Drosophila
Paper: Substrates for Neuronal Cotransmission With Neuropeptides and Small Molecule Neurotransmitters in Drosophila. Dick R. Nässel. Front Cell Neurosci. 2018;12:83. PMC5885757, F7
Automatic matches of the figure's words to Drosophila melanogaster gene names (unchecked): Dh44, Pdf, sNPF, vnc, ali, On, Pdfr, NPFR, upd1, sNPF-R, ra

Caption: Networks of peptide cotransmission in the clock circuits of Drosophila. (A) Neuronal circuit that regulates locomotor activity proposed in . It was suggested that s-LNvs signal to DN1s that in turn act on DH44-producing MNCs. These signal with DH44 to hugin cells in the SEG via the DH44-R1. Some of the hugin cells have axons that terminate in the VNC where they contact glutamatergic neurons in motor centers that generate locomotion. The two arrows indicate areas where interactions between MNCs and hugin cells can occur. It is not known which peptide/neurotransmitter of the s-LNvs and DN1s that signal in this pathway. For s-LNvs it could be PDF, sNPF or glycine and for DN1s there are several candidate peptides (see Figure ). Note that the MNCs also produce DILP2 (). (B) The colocalized neuropeptides and other signaling molecules in the LNvs may target different constellations of neurons within and outside the clock circuitry; these are represented by “other clock neurons” and “other neurons,” respectively. The “other neurons” are effectors downstream to the clock circuits that regulate, e.g., rhythmic activity in behavior and physiology (RA), or neuronal systems that influence other behaviors such as reproduction, foraging and feeding (and indirectly metabolism), or produce systemic responses via hormone release (OA). In the simplest model, shown in (B), all the target neurons for the large and small LNvs express receptors for all of the signal molecules released. Thus, targets of s-LNvs within and outside the clock circuit would all express receptors (R) for PDF, sNPF and glycine, and targets of l-LNvs have receptors for PDF, NPF and Upd1 (unpaired-1). Each of the neurons would thus receive multiple complementary signals. (C) Hypothetically the target neurons of the LNvs could be more diverse and express only subsets of the relevant receptors in different combinations. In this extreme example each target neuron type expresses only one receptor type and the downstream circuits could generate neuropeptide and signal substance-specific activity. Here, activity in, e.g., s-LNvs would simultaneously generate a more diverse set of actions within and outside the network. These could include some actions that are targeted only to neurons outside the bona fide clock network (e.g., the Upd1 or sNPF actions in this example). The outputs, RA1 and OA1, could be more diversified.
